RHEA:66080: 2-oxopentanoate + L-kynurenine = L-2-aminopentanoate + 4-(2-aminophenyl)-2,4-dioxobutanoate

Left side:
- 2-oxopentanoate: CHEBI:28644; formula C5H7O3, charge -1; SMILES CCCC(=O)C(=O)[O-]
- L-kynurenine [L-kynurenine zwitterion]: CHEBI:57959; formula C10H12N2O3, charge 0; SMILES Nc1ccccc1C(=O)C[C@H]([NH3+])C(=O)[O-]
Right side:
- L-2-aminopentanoate [L-2-aminopentanoic acid zwitterion]: CHEBI:58441; formula C5H11NO2, charge 0; SMILES CCC[C@H]([NH3+])C(=O)[O-]
- 4-(2-aminophenyl)-2,4-dioxobutanoate: CHEBI:58147; formula C10H8NO4, charge -1; SMILES Nc1ccccc1C(=O)CC(=O)C(=O)[O-]
Reaction SMILES (left to right): CCCC(=O)C(=O)[O-].NC1=CC=CC=C1C(=O)C[C@H]([NH3+])C(=O)[O-]>>CCC[C@H]([NH3+])C(=O)[O-].NC1=C(C(=O)CC(=O)C(=O)[O-])C=CC=C1
Status: approved, chemically balanced.
Comment: RHEA:66080 part of RHEA:66076

Literature: PMID:18620547, PMID:15556614
